Relations of Homo sapiens SASH1 in Comparative Toxicogenomics Database, through Pathway Commons
Gene-to-gene relations here were derived automatically, often by joining two papers through a shared chemical. They need not mean that one gene acts on the other.

SASH1 has its expression controlled by PIK3CA [PMID 20453058].
SASH1 has its state changed by AQP7 [PMID 11972053, 32406909]; AQP9 [PMID 11972053, 19341753, 32406909]; AS3MT [PMID 28537708, 32406909]; CTSL [PMID 23968587, 32406909]; GSTO1 [PMID 16930657, 32406909]; PNP [PMID 12928150, 19248796, 32406909]; SLCO1B1 [PMID 16479312, 32406909].
SASH1 is affected by (+)-catechin [PMID 24763279]; (-)-epigallocatechin 3-gallate [PMID 22079256]; 17beta-estradiol [PMID 17404688, 19619570]; 17beta-hydroxy-5alpha-androstan-3-one [PMID 29581250]; 2,3,7,8-tetrachlorodibenzodioxine [PMID 11489354, 19465110, 19619570, 20106945, 21632981, 26238291 and 1 more]; Aflatoxin B2 alpha [PMID 30157460]; Arsenic Trioxide [PMID 20458559]; CGP 52608 [PMID 28238834]; Enterolactone [PMID 19167446]; Lactic Acid [PMID 30851411]; Tungsten carbide [PMID 18078969]; Vitamin E [PMID 19244175]; all-trans-retinoic acid [PMID 21934132]; aristolochic acid A [PMID 33212167]; arsenite(3-) [PMID 32406909]; benzo[a]pyrene [PMID 20064835, 21632981, 22316170, 26238291, 27901495, 30157460]; benzo[a]pyrene diol epoxide I [PMID 19150397, 20018196]; bisphenol A [PMID 29275510, 31601247]; butanal [PMID 26079696]; caffeine [PMID 35688186]; cobalt atom [PMID 18078969]; cobalt dichloride [PMID 19320972]; copper(II) sulfate [PMID 19549813]; coumestrol [PMID 19167446]; crocidolite asbestos [PMID 25351596].
SASH1 is affected by fonofos [PMID 22847954]; fulvestrant [PMID 31601247]; menadione [PMID 20044591]; parathion [PMID 22847954]; potassium chromate [PMID 22079256]; progesterone [PMID 17404688]; quercetin [PMID 21632981]; silicon dioxide [PMID 25351596]; sodium arsenite [PMID 20883709, 21925251, 25879800, 29301061]; sunitinib [PMID 31533062]; temozolomide [PMID 31758290]; terbufos [PMID 22847954]; trichostatin A [PMID 24935251]; urethane [PMID 28818685]; valproic acid [PMID 19101580, 23179753, 24935251, 25979313, 27188386, 29154799]; zoledronic acid [PMID 24714768].
SASH1 is in a complex with G3BP1; RORA.